A compound

Properties
Formula: C21H23O10SR

Reactions
3,5,7,9,11,13,15,17,19-Nonaoxo-henicosanoyl-[acp] <=> this compound (R09261)
this compound + NADPH + H+ <=> 7,9,12-Decaketide intermediate 5 + NADP+ (R09264, EC 1.1.1.-)

Pathways
Biosynthesis of type II polyketide backbone (map01056)
Metabolic pathways (map01100)
Biosynthesis of secondary metabolites (map01110)

Name of this compound: 7,9,12-Decaketide intermediate 4
KEGG compound C18333

Comment
Generic compound in reaction hierarchy

Cross-references
PubChem: 124489007
ChEBI: 81679
